Larocque2014 - Clostridium metabolic network reconstruction (BioModels MODEL1407050000): Thiamine metabolism
Organism: Clostridioides difficile 630
15 reactions.

1. ATP:thiamine phosphotransferase, EC 2.7.1.89
   ATP + thiamin => ADP + thiamin phosphate  (cytosol)

2. thiamine-phosphate kinase, EC 2.7.4.16
   ATP + thiamin phosphate => ADP + thiamin diphosphate  (cytosol)

3. xylulose-5-phosphate : thiamin diphosphate glycolaldehydetransferase, EC 2.2.1.1
   D-xylulose-5-phosphate + thiamin diphosphate <=> H+ + D-glyceraldehyde-3-phosphate + alpha,beta-dihydroxyethyl-TPP  (cytosol)

4. sedoheptulose-7-phosphate : thiamin diphosphate glycolaldehydetransferase, EC 2.2.1.1
   D-sedoheptulose-7-phosphate + thiamin diphosphate <=> H+ + D-ribose-5-phosphate + alpha,beta-dihydroxyethyl-TPP  (cytosol)

5. 1-deoxy-D-xylulose-5-phosphate synthase, EC 2.2.1.7
   pyruvate + D-glyceraldehyde-3-phosphate => CO2 + 1-deoxy-D-xylulose 5-phosphate  (cytosol)

6. 4-methyl-5-(beta-hydroxyethyl)thiazole Biosynthesis
   pyruvate + glycine + D-glyceraldehyde-3-phosphate + L-cysteine => 2 H2O + phosphate + 2 CO2 + L-alanine + 4-methyl-5-(beta-hydroxyethyl)thiazole  (cytosol)

7. ATP:4-methyl-5-(beta-hydroxyethyl)thiazole 2-phosphotransferase, EC 2.7.1.50
   ATP + 4-methyl-5-(beta-hydroxyethyl)thiazole => ADP + 4-methyl-5-(2-phosphonooxyethyl)thiazole  (cytosol)

8. thiamine-phosphate diphosphorylase, EC 2.5.1.3
   H+ + 4-amino-2-methyl-5-diphosphomethylpyrimidine + 4-methyl-5-(2-phosphonooxyethyl)thiazole => diphosphate + thiamin phosphate  (cytosol)

9. phosphomethylpyrimidine synthase (2'deoxyadenosine), EC 4.1.99.17
   S-adenosyl-L-methionine + 5-amino-1-(5-phospho-D-ribosyl)imidazole => deoxyadenosine + formate + L-methionine + 4-amino-2-methyl-5-phosphomethylpyrimidine + carbon monoxide  (cytosol)

10. phosphomethylpyrimidine kinase, EC 2.7.4.7
   ATP + 4-amino-2-methyl-5-phosphomethylpyrimidine => ADP + 4-amino-2-methyl-5-diphosphomethylpyrimidine  (cytosol)

11. 1-methylthio-xylulose 5-phosphate sulfo-lyase, EC 4.4.1.-
   2 H+ + 1-methylthio-xylulose 5-phosphate => methanethiol + 1-deoxy-D-xylulose 5-phosphate  (cytosol)

12. L-tyrosine 4-methylphenol-lyase (2-iminoacetate-forming), EC 4.1.99.19
   reduced electron acceptor + S-adenosyl-L-methionine + L-tyrosine => oxidized electron acceptor + L-methionine + 5'-deoxyadenosine + 4-methylphenol + 2-iminoacetate  (cytosol)

13. 2,3-diaminopropanoate ammonia-lyase (adding water; pyruvate-forming), EC 4.3.1.15
   H2O + 2,3-diaminopropanoate <=> pyruvate + 2 ammonia  (cytosol)

14. Phosphomethylpyrimidine synthase (5'deoxyadenosine), EC 4.1.99.17
   S-adenosyl-L-methionine + 5-amino-1-(5-phospho-D-ribosyl)imidazole => formate + L-methionine + 5'-deoxyadenosine + 4-amino-2-methyl-5-phosphomethylpyrimidine + carbon monoxide  (cytosol)

15. thiamine diphosphokinase, EC 2.7.6.2
   ATP + thiamin => AMP + thiamin diphosphate  (cytosol)